Organism: Corynebacterium efficiens (strain DSM 44549 / YS-314 / AJ 12310 / JCM 11189 / NBRC 100395)

Sub-pathway: 7,8-dihydroneopterin triphosphate from GTP
Step 1 of 1: GTP cyclohydrolase 1, gene folE (CE2541), UniProt Q8FMG3, EC 3.5.4.16
  GTP + H2O = 7,8-dihydroneopterin 3'-triphosphate + formate + H(+) [RHEA:17473]
  Evidence for the pathway: by sequence model

Pathway: 7,8-dihydroneopterin triphosphate biosynthesis (cofactor biosynthesis) in Corynebacterium efficiens (strain DSM 44549 / YS-314 / AJ 12310 / JCM 11189 / NBRC 100395).
